EC 4.2.3.95: (-)-alpha-cuprenene synthase (BRENDA)
Reaction: (2E,6E)-farnesyl diphosphate = (-)-alpha-cuprenene + diphosphate
Class: Lyases > Carbon-oxygen lyases > Acting on phosphates
Synonyms: (-)-alpha-cuprenene synthase, Cop6

Protein in Coprinopsis cinerea: studied in [Agger 2009, Lopez-Gallego 2010a, Lopez-Gallego 2010b, Melillo 2013]
Substrates and products in Coprinopsis cinerea: (2E,6E)-farnesyl diphosphate -> (-)-alpha-cuprenene + diphosphate [Agger 2009]; (2E,6E)-farnesyl diphosphate -> (-)-alpha-cuprenene + diphosphate (product: major product is (-)-alpha-cuprenene (98% yield) minor product is gamma-cuprenene (2% yield)) [Lopez-Gallego 2010a]; (2E,6E)-farnesyl diphosphate -> (-)-alpha-cuprenene + diphosphate (conversion of (2E,6E)-farnesyl diphosphate proceeds via (3R)-nerolidyl diphosphate, a (6R)-beta-bisabolyl carbocation, and a (7R)-cuprenyl cation; product: 98.2% yield) [Lopez-Gallego 2010b]; (2E,6E)-farnesyl diphosphate -> (-)-alpha-cuprenene + diphosphate (conversion of (2E,6E)-farnesyl diphosphate proceeds via a (6R)-beta-bisabolyl carbocation; product: 98.2% yield) [Lopez-Gallego 2010b]; cyclization of (2Z,6E)-farnesyl diphosphate by Cop6 proceeds through opposite enantiomers of a beta-bisabolyl cation intermediate and results in alpha-acoradiene + amorpha-4,11-diene [Lopez-Gallego 2010b]
KM in Coprinopsis cinerea: 0.0076 mM for (2E,6E)-farnesyl diphosphate (wild type enzyme, in 50 mM Tris-HCl, 10 mM MgCl2 (pH 8.0), at 30°C) [Lopez-Gallego 2010a]; 0.0125 mM for (2E,6E)-farnesyl diphosphate (mutant enzyme C236A, in 50 mM Tris-HCl, 10 mM MgCl2 (pH 8.0), at 30°C) [Lopez-Gallego 2010a]; 0.0136 mM for (2E,6E)-farnesyl diphosphate (mutant enzyme E237L, in 50 mM Tris-HCl, 10 mM MgCl2 (pH 8.0), at 30°C) [Lopez-Gallego 2010a]; 0.04 mM for (2E,6E)-farnesyl diphosphate (mutant enzyme N240L, in 50 mM Tris-HCl, 10 mM MgCl2 (pH 8.0), at 30°C) [Lopez-Gallego 2010a]; 0.0076 mM for (2E,6E)-farnesyl diphosphate (at 25°C, pH not specified in the publication) [Lopez-Gallego 2010b]; 0.0076 mM for (2E,6E)-farnesyl diphosphate (at 25°C, pH 8.0) [Lopez-Gallego 2010b]
kcat in Coprinopsis cinerea: 0.67 s-1 for (2E,6E)-farnesyl diphosphate (at 25°C, pH not specified in the publication) [Lopez-Gallego 2010b]; 0.67 s-1 for (2E,6E)-farnesyl diphosphate (at 25°C, pH 8.0) [Lopez-Gallego 2010b]
kcat/KM in Coprinopsis cinerea: 5.246 mM-1 s-1 for (2E,6E)-farnesyl diphosphate (mutant enzyme N240L, in 50 mM Tris-HCl, 10 mM MgCl2 (pH 8.0), at 30°C) [Lopez-Gallego 2010a]; 21.3 mM-1 s-1 for (2E,6E)-farnesyl diphosphate (mutant enzyme C236A, in 50 mM Tris-HCl, 10 mM MgCl2 (pH 8.0), at 30°C) [Lopez-Gallego 2010a]; 28.3 mM-1 s-1 for (2E,6E)-farnesyl diphosphate (mutant enzyme E237L, in 50 mM Tris-HCl, 10 mM MgCl2 (pH 8.0), at 30°C) [Lopez-Gallego 2010a]; 88 mM-1 s-1 for (2E,6E)-farnesyl diphosphate (wild type enzyme, in 50 mM Tris-HCl, 10 mM MgCl2 (pH 8.0), at 30°C) [Lopez-Gallego 2010a]; 88 mM-1 s-1 for (2E,6E)-farnesyl diphosphate (at 25°C, pH not specified in the publication) [Lopez-Gallego 2010b]; 88 mM-1 s-1 for (2E,6E)-farnesyl diphosphate (at 25°C, pH 8.0) [Lopez-Gallego 2010b]
Variants in Coprinopsis cinerea: C236A (the mutant produces 96% (-)-alpha-cuprenene, 3% gamma-cuprenene and 1% sesquiterpene products from (2E,6E)-farnesyl diphosphate (41.2% of wild type activity)) [Lopez-Gallego 2010a]; E237L (the mutant produces 96% (-)-alpha-cuprenene, 3% gamma-cuprenene and 1% unidentified sesquiterpene products from (2E,6E)-farnesyl diphosphate (59.4% of wild type activity)) [Lopez-Gallego 2010a]; in the Cop6 loop graft mutant Cop6L4, loop replacement has no influence on the selectivity of the enzyme for alpha-cuprenene, the mutation reduces the catalytic efficiency 3-17fold [Lopez-Gallego 2010a]; N240L (the mutant produces 98% (-)-alpha-cuprenene and 2% gamma-cuprenene from (2E,6E)-farnesyl diphosphate (31% of wild type activity)) [Lopez-Gallego 2010a]; N224D (the mutant makes a small amount of (6S)-beta-bisabolene (18%) from (2Z,6E)-farnesyl diphosphate, the mutation does not affect the product profile of Cop6 with its normal substrate (2E,6E)-farnesyl diphosphate) [Lopez-Gallego 2010b]
Cloning in Coprinopsis cinerea: expressed in Escherichia coli JM109 cells and in Saccharomyces cerevisiae strain YPH 500 [Agger 2009]; expressed in Escherichia coli BL21(DE3) cells [Lopez-Gallego 2010b]; expression in Escherichia coli, Saccharomyces cerevisiae and Xanthophyllomyces dendrorhous [Melillo 2013]
Purification in Coprinopsis cinerea: Talon resin column chromatography [Lopez-Gallego 2010b]
Application in Coprinopsis cinerea: synthesis (expression in Xanthophyllomyces dendrorhous leads to production of alpha-cuprenene up to 80 mg/l. At this expression levels the pool of terpene precursors is not a limiting factor since the expression of the Cop6 gene in the genomic rDNA of the yeast allows production of both alpha-cuprenene and astaxanthin without affecting the growth or the accumulation levels of both compounds) [Melillo 2013]
Names used in Coprinopsis cinerea: (-)-alpha-cuprenene synthase [Agger 2009, Lopez-Gallego 2010a, Lopez-Gallego 2010b]; Cop6 [Agger 2009, Lopez-Gallego 2010a, Lopez-Gallego 2010b, Melillo 2013]

Protein in Coprinopsis cinerea ATCC MYA-4618: studied in [Agger 2009]
Substrates and products in Coprinopsis cinerea ATCC MYA-4618: (2E,6E)-farnesyl diphosphate -> (-)-alpha-cuprenene + diphosphate [Agger 2009]

References:
[Agger 2009] Agger, S.; Lopez-Gallego, F.; Schmidt-Dannert, C. Diversity of sesquiterpene synthases in the basidiomycete Coprinus cinereus (2009), Mol. Microbiol., 72, 1181-1195.
[Lopez-Gallego 2010a] Lopez-Gallego, F.; Wawrzyn, G.; Schmidt-Dannert, C. Selectivity of fungal sesquiterpene synthases: Role of the active sites H-1alpha loop in catalysis (2010), Appl. Environ. Microbiol., 76, 7723-7733.
[Lopez-Gallego 2010b] Lopez-Gallego, F.; Agger, S.A.; Abate-Pella, D.; Distefano, M.D.; Schmidt-Dannert, C. Sesquiterpene synthases Cop4 and Cop6 from Coprinus cinereus: catalytic promiscuity and cyclization of farnesyl pyrophosphate geometric isomers (2010), ChemBioChem, 11, 1093-1106.
[Melillo 2013] Melillo, E.; Setroikromo, R.; Quax, W.J.; Kayser, O. Production of alpha-cuprenene in Xanthophyllomyces dendrorhous: a step closer to a potent terpene biofactory (2013), Microb. Cell Fact., 12, 13.